Transferred to 3.4.11.2
EC 3.4.1.2
Class: Hydrolases > Acting on peptide bonds (peptidases) > alpha-Amino-acyl-peptide hydrolases (deleted sub-subclass)

[Comment]
* Transferred entry: aminopeptidase. Now EC 3.4.11.2, membrane alanyl aminopeptidase

[History]
* EC 3.4.1.2 created 1961, deleted 1972
